Relations of Homo sapiens DISP1 in Comparative Toxicogenomics Database, through Pathway Commons
Pathway Commons computed the links between genes from records about chemicals. Many just mean that two genes share a chemical or a treatment in the cited papers.

DISP1 has its expression controlled by NOG [PMID 27188386].
DISP1 has its state changed by CXCL8 [PMID 25435355, 28238931]; HSPA1A [PMID 25435355, 31730894].
DISP1 is affected by (-)-epigallocatechin 3-gallate [PMID 22079256]; FR900359 [PMID 37730182]; Zinc deficiency [PMID 18593933]; aflatoxin B1 [PMID 27153756, 30157460]; benzo[a]pyrene [PMID 25435355, 27901495]; bisphenol A [PMID 25181051, 29275510, 32622090]; calcitriol [PMID 21592394]; carbamazepine [PMID 25979313]; cyclosporin A [PMID 27989131]; dorsomorphin [PMID 27188386]; doxorubicin [PMID 29803840]; entinostat [PMID 27188386]; ethyl methanesulfonate [PMID 23649840]; formaldehyde [PMID 23649840]; gold molecular entity [PMID 34973136]; iron dichloride [PMID 35984750]; methyl methanesulfonate [PMID 23649840]; nickel atom [PMID 24768652, 25583101]; potassium chromate [PMID 22079256]; silicon dioxide [PMID 25895662]; testosterone [PMID 21592394]; trichostatin A [PMID 24935251, 26272509, 27188386]; urethane [PMID 28818685]; valproic acid [PMID 23179753, 24935251, 26272509, 27188386, 29154799].